Possible Homo sapiens genes, matched automatically to the figure's text: PAM, LRIT1, SHCBP1, NBN, NME1, PTPN5

Caption: Schematic illustration of the biosynthesis of amaryllidaceae alkaloids. Biosynthetic pathway of galantamine. PAL, phenylalanine ammonia-lyase; C4H, cinnamate 4-hydroxylase; TyDC, tyrosine decarboxylase; NBS, norbelladine synthase; ND, norcraugsodine reductase; NtSDR2, short-chain dehydrogenase/reductase 2; NtCYP71DW1, cytochrome P450 71DW1; NtODD2, 2-oxoglutarate-dependent dioxygenase 2; NtOMT1, O-Methyltransferase 1; NtCYP 96T1, cytochrome P450 96T1; NtCYP 96T5, cytochrome P450 96T5; NtCYP 96T6, cytochrome P450 96T6; NtSDR1, short-chain dehydrogenase/reductase 1; NtNMT1, N-demethylnarwedine methyltransferase 1; NtAKR1, aldo-keto reductase 1. Dashed arrows represent steps that are hypothesized to occur spontaneously or without enzymatic catalysis
Paper: Biosynthesis of plant neuroactive alkaloids treating Alzheimer’s disease. Quanyu Yin, et al. Front Pharmacol. 2025;16(NA). PMC11835862, F2
Pathway figure: The biosynthesis of amaryllidaceae alkaloids
